Pathway: lipoprotein biosynthesis (diacylglyceryl transfer)
Organism: Yersinia pseudotuberculosis serotype O:1b (strain IP 31758)

Class: Protein modification

Member: Phosphatidylglycerol--prolipoprotein diacylglyceryl transferase, gene lgt (YpsIP31758_0983), UniProt A7FFD9, EC 2.5.1.145
  L-cysteinyl-[prolipoprotein] + a 1,2-diacyl-sn-glycero-3-phospho-(1'-sn-glycerol) = an S-1,2-diacyl-sn-glyceryl-L-cysteinyl-[prolipoprotein] + sn-glycerol 1-phosphate + H(+) [RHEA:56712]
  Location: Cell inner membrane; Multi-pass membrane protein
  Function: Catalyzes the transfer of the diacylglyceryl group from phosphatidylglycerol to the sulfhydryl group of the N-terminal cysteine of a prolipoprotein, the first step in the formation of mature lipoproteins.
  Evidence for the pathway: by sequence model
